Caption: A. Flowchart summarising the activation cascade and downstream effects incorporated into the agent based model of the NF-κB signalling pathway. B. Representation of localisation and movement of selected agents within the agent based model. C, D, E. Simulations of un-stimulated levels show accumulation of IκBα on the cytoskeleton with dissociation from NF-κB only (C) but a steady state when IκBα dissociates from neither (D) or both (E) cytoskeleton and NF-κB. F-H. Simulations of responses to IL-1 stimulation in the model with dissociation from neither cytoskeleton nor NF-κB. I-K Simulations of response to IL-1 stimulation in the model with dissociation from both cytoskeleton and NF-κB. Graphs show the average of 3 simulations for each condition. p<0.05 IκBα associated with the cytoskeleton at 120 min, C v. D, C v. E, p<0.005 IκBα levels at 60 min, F v. I.
Paper: Computational Modelling of NF-κB Activation by IL-1RI and Its Co-Receptor TILRR, Predicts a Role for Cytoskeletal Sequestration of IκBα in Inflammatory Signalling. David M. Rhodes, et al. PLoS One. 2015;10(6):e0129888. PMC4482363, F1
Pathway figure: Computational Modelling of NFKB Activation by IL-1RI and Its Co-Receptor TILRR, Predicts a Role for Cytoskeletal Sequestration of IKBA in Inflammatory Signalling
